Plut, Pdx1 mouse PMID:28041957
GO-CAM causal activity model. Organism: Mus musculus.

Activities in causal order:
1. activity of Plut [sequence similarity: PMID 28041957]
   is causally upstream of or within chromatin organization [sequence similarity: PMID 28041957]

2. activity of Plut [mutant phenotype: PMID 28041957]
   is causally upstream of or within step 3 (gene expression) [mutant phenotype: PMID 28041957]

3. gene expression
   input: Pdx1 [PMID 28041957]
   occurs in: type B pancreatic cell [PMID 28041957]

4. activity of Plut [direct assay: PMID 28041957]
   is causally upstream of or within step 5 (response to glucose) [direct assay: PMID 28041957]

5. response to glucose
   occurs in: type B pancreatic cell [PMID 28041957]

6. activity of Pdx1 [direct assay: PMID 28041957]
   is causally upstream of or within step 7 (response to glucose) [direct assay: PMID 28041957]

7. response to glucose
   occurs in: type B pancreatic cell [PMID 28041957]

Gene products: Pdx1, Plut